Pathway: lipopolysaccharide metabolism
Organism: Salmonella typhi

Class: Bacterial outer membrane biogenesis

Member: Lipopolysaccharide core heptose(II)-phosphate phosphatase, gene ais (STY2526), UniProt Q8Z543, EC 3.1.3.-
  Location: Periplasm
  Function: Catalyzes the dephosphorylation of heptose(II) of the outer membrane lipopolysaccharide core.
  Evidence for the pathway: by sequence model
